A drug

[Properties]
  Formula: C21H25NO. CH4SO3
  Exact mass: 403.1817
  Mol weight: 403.54

[Efficacy]
  Antiparkinsonian, Muscarinic acetylcholine receptor antagonist

[Diseases]
  Parkinsonism

[Pathways of the targets]
  Neuroactive ligand-receptor interaction (hsa04080)
  Cholinergic synapse (hsa04725)

[Class]
  Neuropsychiatric agent
  DG01491  Muscarinic cholinergic receptor antagonist
  DG01745  Anticholinergic antiparkinson agent

Name of this drug: Benztropine mesylate (USP)
KEGG drug D00778
Also called: Benztropine mesilate (JAN); Cogentin (TN)

[Products]
  BENZTROPINE MESYLATE (Cipla USA), BENZTROPINE MESYLATE (A-S Medication Solutions), BENZTROPINE MESYLATE (A-S Medication Solutions), BENZTROPINE MESYLATE (A-S Medication Solutions), BENZTROPINE MESYLATE (A-S Medication Solutions), BENZTROPINE MESYLATE (A-S Medication Solutions), BENZTROPINE MESYLATE (American Health Packaging), BENZTROPINE MESYLATE (American Health Packaging), BENZTROPINE MESYLATE (Aphena Pharma Solutions - Tennessee), BENZTROPINE MESYLATE (Aphena Pharma Solutions - Tennnessee), BENZTROPINE MESYLATE (Bayshore Pharmaceuticals LLC (NJ)), BENZTROPINE MESYLATE (Bryant Ranch Prepack), BENZTROPINE MESYLATE (Bryant Ranch Prepack), BENZTROPINE MESYLATE (Bryant Ranch Prepack), BENZTROPINE MESYLATE (Bryant Ranch Prepack), BENZTROPINE MESYLATE (Bryant Ranch Prepack), BENZTROPINE MESYLATE (Bryant Ranch Prepack), BENZTROPINE MESYLATE (Cardinal Health 107), BENZTROPINE MESYLATE (Chartwell RX), BENZTROPINE MESYLATE (Clinical Solutions Wholesale), BENZTROPINE MESYLATE (DIRECT RX), BENZTROPINE MESYLATE (Fresenius Kabi USA), BENZTROPINE MESYLATE (Hikma Pharmaceuticals USA), BENZTROPINE MESYLATE (Hikma Pharmaceuticals USA), BENZTROPINE MESYLATE (Leading Pharma), BENZTROPINE MESYLATE (Major Pharmaceuticals), BENZTROPINE MESYLATE (NCS HealthCare of KY), BENZTROPINE MESYLATE (Navinta LLC), BENZTROPINE MESYLATE (Par Pharmaceutical), BENZTROPINE MESYLATE (Par Pharmaceutical), BENZTROPINE MESYLATE (Proficient Rx LP), BENZTROPINE MESYLATE (REMEDYREPACK), BENZTROPINE MESYLATE (REMEDYREPACK), BENZTROPINE MESYLATE (REMEDYREPACK), BENZTROPINE MESYLATE (REMEDYREPACK), BENZTROPINE MESYLATE (REMEDYREPACK), BENZTROPINE MESYLATE (REMEDYREPACK), BENZTROPINE MESYLATE (REMEDYREPACK), BENZTROPINE MESYLATE (Zydus Pharmaceuticals USA)

[Classification]
  Anatomical Therapeutic Chemical (ATC) classification > N NERVOUS SYSTEM > N04 ANTI-PARKINSON DRUGS > N04A ANTICHOLINERGIC AGENTS > N04AC Ethers of tropine or tropine derivatives > N04AC01 Benzatropine
  USP drug classification > Antiparkinson Agents > Anticholinergics > Benztropine
  Drug groups > Neuropsychiatric agent > DG01491  Muscarinic cholinergic receptor antagonist > DG01745  Anticholinergic antiparkinson agent > DG00859  Benzatropine
  Target-based classification of drugs > G Protein-coupled receptors > Rhodopsin family > Acetylcholine (muscarinic) > CHRM

[Comment]
  Tropane derivative
  ATC code: N04AC01
  Chemical structure group: DG00859
  Product (DG00859): D00778<US>

[Cross-references]
  CAS: 132-17-2
  PubChem: 7847843
  ChEBI: 3049
  LigandBox: D00778
  NIKKAJI: J237.902C
